Pathway: AMP biosynthesis via de novo pathway
Organism: Prochlorococcus marinus (strain MIT 9301)

Class: Purine metabolism

Sub-pathway: AMP from IMP
Step 1 of 2: Adenylosuccinate synthetase, gene purA (P9301_05331), UniProt A3PBN1, EC 6.3.4.4
  IMP + L-aspartate + GTP = N(6)-(1,2-dicarboxyethyl)-AMP + GDP + phosphate + 2 H(+) [RHEA:15753]
  Cofactors: Mg(2+)
  Location: Cytoplasm
  Evidence for the pathway: by sequence model
